EC 1.10.3.15: grixazone synthase (BRENDA)
Reaction: 2 3-amino-4-hydroxybenzoate +
Synonyms: GriF
BRENDA pathways: grixazone biosynthesis
MetaCyc pathways: grixazone biosynthesis

Protein in Streptomyces griseus: studied in [Suzuki 2006a, Suzuki 2006b]
Natural substrates and products in Streptomyces griseus: 3-amino-4-hydroxybenzoate + N-acetyl-L-cysteine + O2 -> grixazone B + H2O + CO2 [Suzuki 2006a, Suzuki 2006b]
Substrates and products in Streptomyces griseus: 2-amino-4-methylphenol + N-acetyl-L-cysteine + O2 -> ? [Suzuki 2006a]; 3,4-dihydroxybenzaldehyde + N-acetyl-L-cysteine + O2 -> ? [Suzuki 2006a]; 3-amino-4-hydroxybenzaldehyde + N-acetyl-L-cysteine + O2 -> grixazone A + H2O + CO2 [Suzuki 2006a]; 4-amino-3-hydroxybenzoate + N-acetyl-L-cysteine + O2 -> ? [Suzuki 2006a]; catechol + N-acetyl-L-cysteine + O2 -> ? [Suzuki 2006a]; L-Dopa + N-acetyl-L-cysteine + O2 -> ? [Suzuki 2006a]; the enzyme shows no monophenolase activity, although it oxidizes various o-aminophenols as preferable substrates rather than catechol-type substrates. The enzyme does not use tyrosine as a substrate [Suzuki 2006a]; o-aminophenol + N-acetyl-L-cysteine + O2 -> 2-aminophenoxazin-3-one + H2O + CO2 [Suzuki 2006a]
Metals and ions in Streptomyces griseus: Cu2+ (the enzyme contains two copper ions in the active site. 10 mM Cu2+ specifically increases the enzyme activity by about 20fold) [Suzuki 2006a]; Zn2+, Ni2+, Co2+, Mn2+, Fe2+, or Mg2+ exert almost no effects [Suzuki 2006a]
Activators (+) in Streptomyces griseus: GriE protein (GriE activates the enzyme by transferring copper ions) [Suzuki 2006a]
Inhibitors (-) in Streptomyces griseus: 2-Nitrophenol [Suzuki 2006a]; 3-amino-4-hydroxybenzensulfonic acid [Suzuki 2006a]; 4-hydroxy-3-nitrobenzaldehyde [Suzuki 2006a]; 4-hydroxybenzaldehyde [Suzuki 2006a]; aniline [Suzuki 2006a]; L-tyrosine [Suzuki 2006a]; 10 mM EDTA and o-phenanthroline have negligible effects on the purified enzyme [Suzuki 2006a]; phenol [Suzuki 2006a]
Ki in Streptomyces griseus: 1.9 mM for 4-hydroxybenzaldehyde (at pH 7.0 and 55°C) [Suzuki 2006a]; 3.2 mM for L-tyrosine (at pH 7.0 and 55°C) [Suzuki 2006a]; 3.9 mM for 4-hydroxy-3-nitrobenzaldehyde (at pH 7.0 and 55°C) [Suzuki 2006a]; 6.1 mM for 2-Nitrophenol (at pH 7.0 and 55°C) [Suzuki 2006a]; 14 mM for aniline (at pH 7.0 and 55°C) [Suzuki 2006a]; 21 mM for phenol (at pH 7.0 and 55°C) [Suzuki 2006a]; 31 mM for 3-amino-4-hydroxybenzensulfonic acid (at pH 7.0 and 55°C) [Suzuki 2006a]
KM in Streptomyces griseus: 0.41 mM for 3,4-Dihydroxybenzaldehyde (at pH 7.0 and 55°C) [Suzuki 2006a]; 0.58 mM for 3-amino-4-hydroxybenzaldehyde (at pH 7.0 and 55°C) [Suzuki 2006a]; 0.75 mM for 2-amino-4-methylphenol (at pH 7.0 and 55°C) [Suzuki 2006a]; 3.5 mM for o-aminophenol (at pH 7.0 and 55°C) [Suzuki 2006a]; 5.5 mM for L-Dopa (at pH 7.0 and 55°C) [Suzuki 2006a]; 19 mM for catechol (at pH 7.0 and 55°C) [Suzuki 2006a]
kcat in Streptomyces griseus: 0.066 s-1 for L-Dopa (at pH 7.0 and 55°C) [Suzuki 2006a]; 0.8 s-1 for 3,4-Dihydroxybenzaldehyde (at pH 7.0 and 55°C) [Suzuki 2006a]; 12 s-1 for catechol (at pH 7.0 and 55°C) [Suzuki 2006a]; 14 s-1 for 3-amino-4-hydroxybenzaldehyde (at pH 7.0 and 55°C) [Suzuki 2006a]; 18 s-1 for 2-amino-4-methylphenol (at pH 7.0 and 55°C) [Suzuki 2006a]; 20 s-1 for o-aminophenol (at pH 7.0 and 55°C) [Suzuki 2006a]
kcat/KM in Streptomyces griseus: 0.0073 mM-1 s-1 for 4-Amino-3-hydroxybenzoate (at pH 7.0 and 55°C) [Suzuki 2006a]; 0.012 mM-1 s-1 for L-Dopa (at pH 7.0 and 55°C) [Suzuki 2006a]; 0.19 mM-1 s-1 for 3-amino-4-hydroxybenzoate (at pH 7.0 and 55°C) [Suzuki 2006a]; 0.32 mM-1 s-1 for catechol (at pH 7.0 and 55°C) [Suzuki 2006a]; 0.97 mM-1 s-1 for 3,4-Dihydroxybenzaldehyde (at pH 7.0 and 55°C) [Suzuki 2006a]; 5.8 mM-1 s-1 for o-aminophenol (at pH 7.0 and 55°C) [Suzuki 2006a]; 23 mM-1 s-1 for 2-amino-4-methylphenol (at pH 7.0 and 55°C) [Suzuki 2006a]; 24 mM-1 s-1 for 3-amino-4-hydroxybenzaldehyde (at pH 7.0 and 55°C) [Suzuki 2006a]
Specific activity in Streptomyces griseus: 0.0000035 µmol/min/mg (crude extract, at pH 7.0 and 30°C) [Suzuki 2006a]; 0.0658 µmol/min/mg (after 19000fold purification, at pH 7.0 and 30°C) [Suzuki 2006a]
Function in Streptomyces griseus: metabolism (GriF is an o-aminophenol oxidase responsible for the in vivo formation of the phenoxazinone chromophore in the grixazone biosynthetic pathway) [Suzuki 2006a]
Subunits in Streptomyces griseus: x * 36000, SDS-PAGE [Suzuki 2006a]
Molecular weight in Streptomyces griseus: 36000 Da (x * 36000, SDS-PAGE) [Suzuki 2006a]
pH optimum in Streptomyces griseus: 8.5-10.5 [Suzuki 2006a]
pH range in Streptomyces griseus: 6-11 (more than 50% activity between pH 6.0 and 11.0) [Suzuki 2006a]
Temperature optimum in Streptomyces griseus: 55 °C (at pH 7.0) [Suzuki 2006a]
Temperature range in Streptomyces griseus: 40-70 °C (more than 50% activity between 30 and 70°C) [Suzuki 2006a]
pH stability in Streptomyces griseus: 6.5-8.5 (the enzyme is most stable at pH 6.5-8.5) [Suzuki 2006a]
Thermal stability in Streptomyces griseus: 10-55 °C (when the enzyme sample is kept at pH 7.0 for 20 min, it remains active below 55°C, and activity drops sharply above 55°C) [Suzuki 2006a]
Cloning in Streptomyces griseus: expressed in Escherichia coli BL21(DE3)/pLysS cells [Suzuki 2006a]
Purification in Streptomyces griseus: Cu2+-charged HiTrap chelating column chromatography, HiTrap Q column chromatography, Resource PHE column chromatography, and Superdex 200 gel filtration [Suzuki 2006a]
Names used in Streptomyces griseus: GriF [Suzuki 2006a]

Protein in Streptomyces griseus subsp. griseus: studied in [Le Roes-Hill 2009]
Substrates and products in Streptomyces griseus subsp. griseus: 2-amino-4-methylphenol + O2 -> ? [Le Roes-Hill 2009]; 3,4-dihydroxybenzaldehyde + O2 -> ? [Le Roes-Hill 2009]; 3-amino-4-hydroxybenzaldehyde + O2 -> ? [Le Roes-Hill 2009]; catechol + O2 -> ? [Le Roes-Hill 2009]; L-DOPA + O2 -> ? [Le Roes-Hill 2009]; o-aminophenol + O2 -> ? [Le Roes-Hill 2009]; protocatechuic acid + O2 -> ? [Le Roes-Hill 2009]
Metals and ions in Streptomyces griseus subsp. griseus: Cu2+ (a type 3 copper oxidase) [Le Roes-Hill 2009]
Inhibitors (-) in Streptomyces griseus subsp. griseus: 2-Nitrophenol [Le Roes-Hill 2009]; 3-amino-4-hydroxybenzensulfonic acid [Le Roes-Hill 2009]; 4-hydroxy-3-nitrobenzaldehyde [Le Roes-Hill 2009]; 4-hydroxybenzaldehyde [Le Roes-Hill 2009]; aniline [Le Roes-Hill 2009]; L-tyrosine [Le Roes-Hill 2009]; phenol [Le Roes-Hill 2009]
pH optimum in Streptomyces griseus subsp. griseus: 8.5-10.5 [Le Roes-Hill 2009]
Temperature optimum in Streptomyces griseus subsp. griseus: 55 °C [Le Roes-Hill 2009]
Names used in Streptomyces griseus subsp. griseus: GriF [Le Roes-Hill 2009]

Protein in Streptomyces griseus IFO 13350: studied in [Suzuki 2006a, Suzuki 2006b]
Natural substrates and products in Streptomyces griseus IFO 13350: 3-amino-4-hydroxybenzoate + N-acetyl-L-cysteine + O2 -> grixazone B + H2O + CO2 [Suzuki 2006b]

References:
[Suzuki 2006a] Suzuki, H.; Furusho, Y.; Higashi, T.; Ohnishi, Y.; Horinouchi, S. A novel o-aminophenol oxidase responsible for formation of the phenoxazinone chromophore of grixazone (2006), J. Biol. Chem., 281, 824-833.
[Le Roes-Hill 2009] Le Roes-Hill, M.; Goodwin, C.; Burton, S. Phenoxazinone synthase: whats' in a name? (2009), Trends Biotechnol., 27, 248-258.
[Suzuki 2006b] Suzuki, H.; Ohnishi, Y.; Furusho, Y.; Sakuda, S.; Horinouchi, S. Novel benzene ring biosynthesis from C3 and C4 primary metabolites by two enzymes (2006), J. Biol. Chem., 281, 36944-36951.